Candidate Homo sapiens genes, from OCR of the figure and alias matching: OGG1, PARP1, PARP2, MSH6, MSH2, ATM, XPC, MLH1, PMS2, XRCC1, BRCA2, ERCC1, PCNA, RAD51, FANCF, POLB, FEN1

Caption: Potential mechanisms of HT in blocking DNA repair. HT has been observed to affect the BER, NER, and MMR pathways, in addition to NHEJ and HR. The activity of polymerases and ligases is blocked. HT inactivates OGG1 in the BER pathway. In the NER pathway, HT contributes to the formation of helix breaks and blocks the action of ligases. In the MMR pathway, the action of MMR factors hMLH1 and hMSH2 is inactivated. In the NHEJ pathway, KU and DNA binding is reduced under the influence of heat resulting in depletion of the activity of the DNA-PK complex. * ATM-Ataxia telangiectasia-mutated Kinase; BER- Base excision Repair; BRCA- BReast CAncer protein; CSA/CSB- cockayne syndrome protein A/B; DNA- Deoxyribonucleic Acid; DDB1- DNA damage binding protein; ERCC1- Excision Repair Cross Complementation Group 1; EXO1- exonuclease 1; FANCD/F- The Fanconi Anemia complementation Group; FEN1- Flap Endonuclease; GC-NER- Global Genome Nucleotide Excision Repair; Hr- homologous recombination; HT-hyperthermia; MLH1- mutL homolog 1; MMR- mismatch repair; MSH2/6- MutS homolog 2/6; NHEJ- non-homologous end joining; NER- nucleotide excision repair; OGG1- 8-oxoguanine DNA glycosylase; PARP1/2- poly (ADP-ribose) polymerase 1/2; PCNA- DNA polymerase processivity factor proliferating cell nuclear antigen; PK-DNA-dependent protein kinase; Pol- Polymerase; RAD51- Recombination Protein A; RCF- Replication Factor C; RNA-Ribonucleic Acid; RPA- Human Replication Protein A; TC-NER- transcription-coupled nucleotide excision repair; XPD/E/F- Xeroderma Pigmentosum Protein D/E/F; XRCC4- X-ray-complementing Chinese hamster gene 4
Paper: The role of hyperthermia in modern radiation treatment- state of art. Aneta Borkowska, et al. Radiat Oncol. 2026;21(NA). PMC12821864, F1
Pathway figure: Mechanisms of HT in blocking DNA repair
